MNXR113397: all-trans-heptaprenyl-diphosphate diphosphate-lyase (cyclizing, tetraprenyl-beta-curcumene-forming)

Reaction: diphosphate + (R)-tetraprenyl-beta-curcumene = all-trans-heptaprenyl diphosphate
Mass and charge balanced.
Compounds:
- diphosphate (MNXM11; chebi:33019), HO7P2, charge -3, SMILES [H]OP(=O)([O-])OP(=O)([O-])[O-]
- (R)-tetraprenyl-beta-curcumene (MNXM97074; chebi:64801), C35H56, charge 0, SMILES CC(C)=CCC/C(C)=C/CC/C(C)=C/CC/C(C)=C/CC/C(C)=C/CC[C@@H](C)C1=CCC(C)=CC1
- all-trans-heptaprenyl diphosphate (MNXM731634; chebi:58206), C35H57O7P2, charge -3, SMILES CC(C)=CCC/C(C)=C/CC/C(C)=C/CC/C(C)=C/CC/C(C)=C/CC/C(C)=C/CC/C(C)=C/COP(=O)([O-])OP(=O)([O-])[O-]
EC numbers: 4.2.3.-; 4.2.3.130 (tetraprenyl-beta-curcumene synthase)

The same reaction in each source database:
- KEGG R10009 (all-trans-heptaprenyl-diphosphate diphosphate-lyase (cyclizing, tetraprenyl-beta-curcumene-forming)): all-trans-Heptaprenyl diphosphate <=> Tetraprenyl-beta-curcumene + Diphosphate
- MetaCyc RXN-13337: all-trans-heptaprenyl diphosphate => tetraprenyl-beta-curcumene + diphosphate
- Rhea 33123: all-trans-heptaprenyl diphosphate = (R)-tetraprenyl-beta-curcumene + diphosphate
- ModelSEED rxn23598 (tetraprenyl-beta-curcumene synthase; RXN-13337.c; all-trans-heptaprenyl-diphosphate diphosphate-lyase (cyclizing, tetraprenyl-beta-curcumene-forming)): all-trans-Heptaprenyl diphosphate = PPi + H+ + tetraprenyl-beta-curcumene
